phosphatidyl-1D-myo-3-inositol, yeast-specific (cpd15287) in ModelSEED biochemistry

formula C11H16O16P2R2, charge -2, mass 468.0

BiGG ptd3ino_SC

Formed in:
- ATP + 0.01 1-Phosphatidyl-myo-inositol <=> ADP + 0.01 phosphatidyl-1D-myo-3-inositol, yeast-specific (rxn09538)
- H2O + 0.01 1-Phosphatidyl-1D-myo-inositol 3,5-bisphosphate <=> Phosphate + 0.01 phosphatidyl-1D-myo-3-inositol, yeast-specific (rxn13378)
Consumed in:
- ATP + 0.01 phosphatidyl-1D-myo-3-inositol, yeast-specific <=> ADP + H+ + 0.01 phosphatidyl-1D-myo-inositol 3,4-bisphosphate, yeast-specific (rxn09541)
- ATP + 0.01 phosphatidyl-1D-myo-3-inositol, yeast-specific <=> ADP + 0.01 1-Phosphatidyl-1D-myo-inositol 3,5-bisphosphate (rxn13379)